Dimethylallyl diphosphate biosynthesis in Thermotoga maritima (strain ATCC 43589 / DSM 3109 / JCM 10099 / NBRC 100826 / MSB8)

Class: Isoprenoid biosynthesis

Sub-pathway: dimethylallyl diphosphate from (2E)-4-hydroxy-3-methylbutenyl diphosphate
Step 1 of 1: 4-hydroxy-3-methylbut-2-enyl diphosphate reductase, gene ispH (TM_1444), UniProt Q9X1F7, EC 1.17.7.4
  isopentenyl diphosphate + 2 oxidized [2Fe-2S]-[ferredoxin] + H2O = (2E)-4-hydroxy-3-methylbut-2-enyl diphosphate + 2 reduced [2Fe-2S]-[ferredoxin] + 2 H(+) [RHEA:24488]
  dimethylallyl diphosphate + 2 oxidized [2Fe-2S]-[ferredoxin] + H2O = (2E)-4-hydroxy-3-methylbut-2-enyl diphosphate + 2 reduced [2Fe-2S]-[ferredoxin] + 2 H(+) [RHEA:24825]
  Cofactors: [4Fe-4S] cluster
  Function: Catalyzes the conversion of 1-hydroxy-2-methyl-2-(E)-butenyl 4-diphosphate (HMBPP) into a mixture of isopentenyl diphosphate (IPP) and dimethylallyl diphosphate (DMAPP). Acts in the terminal step of the DOXP/MEP pathway for isoprenoid precursor biosynthesis.
  Evidence for the pathway: by sequence model
